Pathway: glycolysis
Organism: Schistosoma japonicum (Blood fluke)

Class: Carbohydrate degradation

Sub-pathway: D-glyceraldehyde 3-phosphate from glycerone phosphate
Step 1 of 1: Triosephosphate isomerase, gene TPI, UniProt Q27775, EC 5.3.1.1
  D-glyceraldehyde 3-phosphate = dihydroxyacetone phosphate [RHEA:18585]

Sub-pathway: pyruvate from D-glyceraldehyde 3-phosphate
Step 4 of 5: Enolase, gene ENO, UniProt P33676, EC 4.2.1.11
  (2R)-2-phosphoglycerate = phosphoenolpyruvate + H2O [RHEA:10164]
  Cofactors: Mg(2+)
  Location: Cytoplasm
